Kinase: TESK1 (testis associated actin remodelling kinase 1)
Species: Homo sapiens
Database: PhosphoSitePlus kinase-substrate dataset
Notation: residue and position, then seven residues on each side, with modifiable residues in lower case

Substrates (2):
- CFL1 (cofilin 1): S3 _____MAsGVAVsDG (in vivo); S3 _____MAsGVAVsDG (in vivo and in vitro, rat kinase)
- DSTN (destrin, actin depolymerizing factor): S3 _____MAsGVQVADE (in vivo and in vitro, rat kinase)
